Pathway figure: How L.m. bearing adhesion domain like Rib provokes Th1 cell activation in AD-associated neuroinflammation and the intervention strategy elicited by GV-971
Paper: Sodium oligomannate disrupts the adherence of Ribhigh bacteria to gut epithelia to block SAA-triggered Th1 inflammation in 5XFAD transgenic mice. Xinyi Wang, et al. Cell Discov. 2024;10(NA). PMC11573985, F7
Possible Homo sapiens genes, matched automatically to the figure's text: STATH, SAA1, SAA2, SAA4, NFKB1, RELA, SYT1, GORASP1, WNK1, NELFCD, EXT1, EXTL1, EXTL2, EXTL3, EXT2

Caption: a The colonization of L.m. via adhesion-related Rib domain initiated metabolic reprogramming including the altered amino acid and lactate. The release of lactate could activate SAA via GPR81-p-NF-κB p65 signaling pathway. SAA then activates monocytes and DCs which subsequently stimulate Th1 cells, mediating AD-associated neuroinflammation. Other species bearing Rib, including Lactobacillus reuteri, Enterococcus faecium, Streptococcus suis, etc., may have similar adhesive potential and Th1 stimulating function in AD development. During this process, phenylalanine, isoleucine, and other amino acids also increase to stimulate Th1 cells as mentioned in our last report. b Oral administration of GV-971 inhibits Rib-bearing L.m. adhesion and decreases bacteria colonization, suppresses the lactate-GPR81-SAA axis, and inhibits phenylalanine, and isoleucine, which finally reduces Th1 cell activation
